Pathway figure: Oncostatin M signaling pathway
Paper: Expression Profiling of Vulvar Carcinoma: Clues for Deranged Extracellular Matrix Remodeling and Effects on Multiple Signaling Pathways Combined with Discrete Patient Subsets. Kalliopi I Pappa, et al. Transl Oncol. 2011 Oct;4(5):301-313. PMC3162305, F4
Automatic matches of the figure's words to Homo sapiens gene names (unchecked): OSM, OSMR, MAK, GRB2, ELK1, EPAS1, PLAU, TIMP3, MT2A

Caption: Oncostatin M signaling pathway. Within this pathway, the network of cell adhesion and extracellular remodeling is the most significantly upregulated network in VSCC. The latter was generated from critical genes most upregulated in the tumor samples, depicting the major nodes of MMPs 1, 2, and 13 and their interactors. Red depicts the genes that are upregulated in tumor samples. The intensity of the colors indicates the magnitude of regulation.
